MNXR133636: carbonyl reductase (NADPH)

Reaction: ethyl 2-hydroxyisovalerate + NADP(+) = Ethyl 3-methyl-2-oxobutanoate + H(+) + NADPH
Mass and charge balanced.
Compounds:
- ethyl 2-hydroxyisovalerate (MNXM155851; chebi:141045), C7H14O3, charge 0, SMILES CCOC(=O)C(O)C(C)C
- NADP(+) (MNXM5; chebi:58349), C21H25N7O17P3, charge -3, SMILES NC(=O)C1=CC=C[N+]([C@@H]2O[C@H](COP(=O)([O-])OP(=O)([O-])OC[C@H]3O[C@@H](N4C=NC5=C4N=CN=C5N)[C@H](OP(=O)([O-])[O-])[C@@H]3O)[C@@H](O)[C@H]2O)=C1
- Ethyl 3-methyl-2-oxobutanoate (MNXM167720; sabiorkM:23165), C7H12O3, charge 0, SMILES CCOC(=O)C(=O)C(C)C
- H(+) (MNXM1; mnx:PROTON), H, charge 1, SMILES [H+]
- NADPH (MNXM738702; chebi:57783), C21H26N7O17P3, charge -4, SMILES NC(=O)C1=CN([C@@H]2O[C@H](COP(=O)([O-])OP(=O)([O-])OC[C@H]3O[C@@H](N4C=NC5=C4N=CN=C5N)[C@H](OP(=O)([O-])[O-])[C@@H]3O)[C@@H](O)[C@H]2O)C=CC1
EC numbers: 1.1.1.184 (carbonyl reductase (NADPH))

The same reaction in each source database:
- SABIO-RK 8028: H+ + NADPH + Ethyl 3-methyl-2-oxobutanoate = NADP+ + Ethyl 3-methyl-2-hydroxybutanoate
